Cellulose degradation in Saccharomycopsis fibuligera (Yeast)

Class: Glycan metabolism

Member: Beta-glucosidase 1, gene BGL1, UniProt P22506, EC 3.2.1.21
  Hydrolysis of terminal, non-reducing beta-D-glucosyl residues with release of beta-D-glucose.
Member: Beta-glucosidase 2, gene BGL2, UniProt P22507, EC 3.2.1.21
  Hydrolysis of terminal, non-reducing beta-D-glucosyl residues with release of beta-D-glucose.
